Candidate Homo sapiens genes, from OCR of the figure and alias matching: CD36, TLR4, TRAF6, APOA5, FOXO1, ACSL3, UCP2, INSIG2, HMGCR, PPARA, RXRB, ADIPOR2

Caption: The proposed mechanism by which green tea acts against NAFLD. The reduction of hepatic lipid accumulation mediated by green tea during NAFLD occurs by a positive and negative regulation of FA oxidation and cholesterol synthesis, respectively. The decrease in miR-34a expression leads to the increase of its targets SIRT1 and PPAR-α, key genes for β-oxidation. High plasma levels of plasma adiponectin combined with the increase of its AdipoR1 and AdipoR2 receptors in the liver contribute to the activation of the AMPK pathway through the increase of PKAβ and AMPKα. Both AMPK and SIRT1 are PGC1α activators. Increasing PGC1α together with increased RXRβ results in increased PPAR-α and δ expression leading to the increase of UCP2 and ACSL3 that coordinate FA catabolism. To increase FA availability during this catabolism, an induction of FoxO1 is medicated by SIRT1/AMPK that results in the increase of ATGL, promoting a higher rate of lipolysis. To avoid ectopic fat accumulation, there is also a lower expression of CD36, avoiding the FA uptake from diet or adipose tissue. The decrease in the inflammatory axis TRL4/TRAF6/NFkB results in the decrease of TNF-α, a negative regulator of miR-194. Thus, hepatic and plasma TNF-α decrease mediates the increase of miR-194 which inhibits ApoA5 expression decreasing the lipid droplet formation, in addition to inhibiting HMGCS. Low expression of miR-34a increases Insig2 expression promoting the degradation of HMGCR. The decrease in HMGCS and HMGCR results in lower cholesterol biosynthesis and accumulation in the liver.
Paper: Green Tea Prevents NAFLD by Modulation of miR-34a and miR-194 Expression in a High-Fat Diet Mouse Model. L. F. Torres, et al. Oxid Med Cell Longev. 2019;2019:4168380. PMC6914886, F6
Pathway figure: The proposed mechanism by which green tea acts against NAFLD
